Organism: Chlamydia trachomatis serovar D (strain ATCC VR-885 / DSM 19411 / UW-3/Cx)

Member: Glycerol-3-phosphate dehydrogenase [NAD(P)+], gene gpsA (CT_714), UniProt O84719, EC 1.1.1.94
  dihydroxyacetone phosphate + NADH + H(+) => sn-glycerol 3-phosphate + NAD(+) [RHEA:11092]
  dihydroxyacetone phosphate + NADPH + H(+) => sn-glycerol 3-phosphate + NADP(+) [RHEA:11096]
  Location: Cytoplasm
  Function: Catalyzes the reduction of the glycolytic intermediate dihydroxyacetone phosphate (DHAP) to sn-glycerol 3-phosphate (G3P), the key precursor for phospholipid synthesis.
  Evidence for the pathway: by sequence model

Pathway: glycerophospholipid metabolism (membrane lipid metabolism) in Chlamydia trachomatis serovar D (strain ATCC VR-885 / DSM 19411 / UW-3/Cx).
